Caption: Metabolites in energy and neurotransmitter metabolism that correlated with putrescine. Metabolites from mummichog analysis in the citric acid cycle pathway (left) and tryptophan pathway (right) that correlated with putrescine are highlighted in bold text.
Paper: Putrescine as indicator of manganese neurotoxicity: Dose-response study in human SH-SY5Y cells. Jolyn Fernandes, et al. Food Chem Toxicol. 2018 Jun;116(Pt B):272-280. PMC6008158, F6
Pathway figure: Metabolites in energy and neurotransmitter metabolism that correlated with putrescine
